Level of organisation: Molecular
Component: process gene expression (GO:0010467), object cytochrome P450 1A2 (PR:000006102), action increased
Component: process gene expression (GO:0010467), object cytochrome P450 1A5 (chicken) (PR:P79761), action increased
Upstream events: Activation, AhR
Downstream events: Oxidation, Uroporphyrinogen; Increase, Oxidative Stress
Taxa (evidence): human (high), mouse (high), rat (high), chicken (high), zebrafish (high), Haliaeetus leucocephalus (high), Ardea herodias (high), Double-crested cormorant (high), Nycticorax nycticorax (high), osprey (high)
Life stages: All life stages (high)
Sex: Unspecific (high)

Name: Induction, CYP1A2/CYP1A5
Key event 850, AOP-Wiki

Part of:
- Aryl hydrocarbon receptor activation leading to uroporphyria (AOP 131, as key event)
- AhR activation in the thyroid leading to Subsequent Adverse Neurodevelopmental Outcomes in Mammals (AOP 459, as key event)

How it works:
The Cyp1A2/Cyp1A5 gene encodes a member of the cytochrome P450 superfamily of enzymes. The cytochrome P450 proteins are monooxygenases which catalyze many reactions involved in drug metabolism and synthesis of cholesterol, steroids and other lipids. The protein encoded by this gene localizes to the endoplasmic reticulum and its expression is induced by some polycyclic aromatic hydrocarbons (PAHs), some of which are found in cigarette smoke. The enzyme's endogenous substrate is unknown; however, it is able to metabolize some PAHs to carcinogenic intermediates. Other xenobiotic substrates for this enzyme include caffeine, aflatoxin B1, and acetaminophen. [4]
The CYP1A subfamily of enzymes is very well studied and is often used as a biomarker of Dioxin-like compound (DLC) exposure and toxicity[5][6][7][8]. CYP1A5 is the avian isoform and is orthologous to the mammalian CYP1A2[9]. CYP1A5 is expressed in avian heart, liver and kidney tissues[10][11], and has been measured in avian hepatocyte and cardiomyocyte cultures[12][13][10][14]. Mouse CYP1A2 is only constitutively expressed in the liver, but is inducible in the liver, lung, and duodenum[20].

How it is measured or detected:
Methods that have been previously reviewed and approved by a recognized authority should be included in the Overview section above. All other methods, including those well established in the published literature, should be described here. Consider the following criteria when describing each method: 1. Is the assay fit for purpose? 2. Is the assay directly or indirectly (i.e. a surrogate) related to a key event relevant to the final adverse effect in question? 3. Is the assay repeatable? 4. Is the assay reproducible?
Enzyme activity
There are a number of substrates that are preferentially metabolized by Cyp1A2 and CYP1A5 allowing for CYP1A activity to be measured as a function metabolite formation. Methoxyresorufin O-demethylation (MROD) is a classic marker of Cyp1A2/5 activity[21] and is often used due to the ease of fluorometric techniques; however, Burke et al.[21] suggest that a ratio of MROD to ethoxyresorufin O-demethylation (EROD) is a better measure of CYP1A2 activity due to the contribution of CYP1A1 to MROD. CYP1A2/5 activity can also be measured as the metabolic rate of arachidonic acid[11], oroporphyrinogen[22], acetanilide 4-hydroxylase and caffeine[23]. Caffeine metabolism has been used in clinical studies as a biomarker for CYP1A2 activity in humans[24].
Quantitative polymerase chain reaction (QPCR)
Levels of CYP1A2/5 messenger RNA can be measured using QPCR. This technique monitors the amplification of a targeted gene during PCR as accumulative fluorescence [25]. For example, Head and Kennedy[26] developed a multiplex QPCR assay utilizing dual-labeled fluorescent probes to measure CYP1A4 and CYP1A5 mRNA levels simultaneously from samples already analyzed for EROD activity. QPCR has high throughput capability and a low detection limit relative to other methods.
Luciferase reporter gene (LRG) assay
An LRG assay can be used to measure AHR1-mediated transactivation of a target gene. This assay is particularly useful as it can measures CYP1A4/5 induction exclusively caused by activation of the AHR, through which many DLCs exert their toxic effects. This assay is easily modified to measure AHR1-mediated transactivation in various species, simply by transfecting the desired AHR cDNA clone and reporter gene construct (containing the appropriate reporter gene) into the chosen cell line. This has been demonstrated to be an efficient high throughput method in various avian and mammalian studies.[27][28][29]
LC/MS-MS
The European Union Reference Laboratory for Alternatives to Animal Testing (EURL-ECVAM) is working on a human hepatic in vitro metabolically competent test systems to evaluate CYPs induction. Cryopreserved human HepaRG® or cryopreserved human primary hepatocytes are incubated in presence of a potential CYP1A2 inducer and the identity and abundance of CYP1A2 product is evaluated using analytical HPLC (High Performance Liquid Chromatography) coupled with mass spectrometry (MS). HPLC is applied for concentration and purification of the product to be detected, whereas MS is applied for its specific quantification [31].

Taxonomic applicability:
CYP1A expression has been measured in chicken[11] as well as in wild bird species, including bald eagles (Haliaeetus leucocephalus)[15], great blue herons (Ardea herodias)[16], double-crested cormorants (Phalacrocorax auritus)[17], black-crowned night herons (Nycticorax nycticorax)[18] and ospreys (Pandion haliaetus)[19]. It's also been measured in a number of mammalian and piscine species including humans, rats[21], mice[20] and zebrafish[30].

References:
- ↑ 1.0 1.1 Fujii-Kuriyama, Y., and Kawajiri, K. (2010). Molecular mechanisms of the physiological functions of the aryl hydrocarbon (dioxin) receptor, a multifunctional regulator that senses and responds to environmental stimuli. Proc.Jpn.Acad.Ser.B Phys.Biol.Sci. 86, 40-53.
- ↑ Giesy, J. P., Kannan, K., Blankenship, A. L., Jones, P. D., and Newsted, J. L. (2006). Toxicology of PCBs and related compounds. In Endocrine Disruption Biological Bases for Health Effects in Wildlife and Humans (D. O. Norris, and J. A. Carr, Eds.), pp. 245-331. Oxford University Press, New York.
- ↑ 3.0 3.1 Mimura, J., and Fujii-Kuriyama, Y. (2003). Functional role of AhR in the expression of toxic effects by TCDD. Biochimica et Biophysica Acta - General Subjects 1619, 263-268.
- ↑ [1]"Entrez Gene: cytochrome P450; Gene ID: 1544."
- ↑ Harris, M. L., and Elliott, J. E. (2011). Effects of Polychlorinated Biphenyls, Dibenzo-p-Dioxins and Dibenzofurans, and Polybrominated Diphenyl Ethers in Wild Birds. In Environmental Contaminants in Biota (J. P. Meador, Ed.), pp. 477-528. CRC Press.
- ↑ Head, J. A., Farmahin, R., Kehoe, A. S., O'Brien, J. M., Shutt, J. L., and Kennedy, S. W. (2010). Characterization of the avian aryl hydrocarbon receptor 1 from blood using non-lethal sampling methods. Ecotoxicology 19, 1560-1566.
- ↑ Rifkind, A. B. (2006). CYP1A in TCDD toxicity and in physiology - With particular reference to CYP dependent arachidonic acid metabolism and other endogenous substrates. Drug Metabolism Reviews 38, 291-335.
- ↑ Safe, S. (1987). Determination of 2,3,7,8-TCDD toxic equivalent factors (TEFs): Support for the use of the in vitro AHH induction assay. Chemosphere 16, 791-802.
- ↑ Goldstone, H. M. H., and Stegeman, J. J. (2006). A revised evolutionary history of the CYP1A subfamily: Gene duplication, gene conversion, and positive selection. Journal of Molecular Evolution 62, 708-717.
- ↑ 10.0 10.1 Jones, S. P., and Kennedy, S. W. (2009). Chicken embryo cardiomyocyte cultures--a new approach for studying effects of halogenated aromatic hydrocarbons in the avian heart. Toxicol.Sci 109, 66-74.
- ↑ 11.0 11.1 Rifkind, A. B., Kanetoshi, A., Orlinick, J., Capdevila, J. H., and Lee, C. A. (1994). Purification and biochemical characterization of two major cytochrome P-450 isoforms induced by 2,3,7,8-tetrachlorodibenzo-p-dioxin in chick embryo liver. J.Biol.Chem. 269, 3387-3396.
- ↑ Farmahin, R., Crump, D., Jones, S. P., Mundy, L. J., and Kennedy, S. W. (2013a). Cytochrome P4501A induction in primary cultures of embryonic European starling hepatocytes exposed to TCDD, PeCDF and TCDF. Ecotoxicology.
- ↑ Hervé, J. C., Crump, D., Jones, S. P., Mundy, L. J., Giesy, J. P., Zwiernik, M. J., Bursian, S. J., Jones, P. D., Wiseman, S. B., Wan, Y., and Kennedy, S. W. (2010a). Cytochrome P4501A induction by 2,3,7,8-tetrachlorodibenzo-p-dioxin and two chlorinated dibenzofurans in primary hepatocyte cultures of three avian species. Toxicol.Sci. 113, 380-391.
- ↑ Manning, G. E., Mundy, L. J., Crump, D., Jones, S. P., Chiu, S., Klein, J., Konstantinov, A., Potter, D., and Kennedy, S. W. (2013). Cytochrome P4501A induction in avian hepatocyte cultures exposed to polychlorinated biphenyls: comparisons with AHR1-mediated reporter gene activity and in ovo toxicity. Toxicol.Appl.Pharmacol. 266, 38-47.
- ↑ Elliott, J. E., Norstrom, R. J., Lorenzen, A., Hart, L. E., Philibert, H., Kennedy, S. W., Stegeman, J. J., Bellward, G. D., and Cheng, K. M. (1996). Biological effects of polychlorinated dibenzo-p-dioxins, dibenzofurans, and biphenyls in bald eagle (Haliaeetus leucocephalus) chicks. Environ.Toxicol.Chem. 15, 782-793.
- ↑ Bellward, G. D., Norstrom, R. J., Whitehead, P. E., Elliott, J. E., Bandiera, S. M., Dworschak, C., Chang, T., Forbes, S., Cadario, B., Hart, L. E., and . (1990). Comparison of polychlorinated dibenzodioxin levels with hepatic mixed-function oxidase induction in great blue herons. J.Toxicol.Environ.Health 30, 33-52.
- ↑ Sanderson, J. T., Norstrom, R. J., Elliott, J. E., Hart, L. E., Cheng, K. M., and Bellward, G. D. (1994). Biological effects of polychlorinated dibenzo-p-dioxins, dibenzofurans, and biphenyls in double-crested cormorant chicks (Phalacrocorax auritus). J.Toxicol.Environ.Health 41, 247-265.
- ↑ Rattner, B. A., Hatfield, J. S., Melancon, M. J., Custer, T. W., and Tillitt, D. E. (1994). Relation among cytochrome-P450, Ah-active PCB congeners and dioxin equivalents in pipping black-crowned night-heron embryos. Environ.Toxicol.Chem. 13, 1805-1812.
- ↑ Elliott, J. E., Wilson, L. K., Henny, C. J., Trudeau, S. F., Leighton, F. A., Kennedy, S. W., and Cheng, K. M. (2001). Assessment of biological effects of chlorinated hydrocarbons in osprey chicks. Environ.Toxicol.Chem. 20, 866-879.
- ↑ Dey, A., Jones, J. E., and Nebert, D. W. (1999). Tissue- and cell type-specific expression of cytochrome P450 1A1 and cytochrome P450 1A2 mRNA in the mouse localized in situ hybridization. Biochem. Pharmacol. 58 (3), 525-537.
- ↑ 21.0 21.1 Burke, M. D., Thompson, S., Weaver, R. J., Wolf, C. R., and Mayer, R. T. (1994). Cytochrome P450 specificities of alkoxyresorufin O-dealkylation in human and rat liver. Biochem. Pharmacol. 48 (5), 923-936.
- ↑ Sinclair, P. R., Gorman, N., Walton, H. S., Sinclair, J. F., Lee, C. A., and Rifkind, A. B. (1997). Identification of CYP1A5 as the CYP1A enzyme mainly responsible for uroporphyrinogen oxidation induced by AH receptor ligands in chicken liver and kidney. Drug Metab. Dispos. 25 (7), 779-783.
- ↑ Staskal, D. F., Diliberto, J. J., DeVito, M. J., and Birnbaum, L. S. (2005). Inhibition of human and rat CYP1A2 by TCDD and dioxin-like chemicals. Toxicol. Sci. 84 (2), 225-231.
- ↑ Kalow, W., and Tang, B. K. (1991). Use of caffeine metabolite ratios to explore CYP1A2 and xanthine oxidase activities. Clin Pharmacol. Ther. 50 (5 Pt 1), 508-519.
- ↑ [2]"Real-time polymerase chain reaction"
- ↑ Head, J. A., and Kennedy, S. W. (2007). Same-sample analysis of ethoxyresorufin-O-deethylase activity and cytochrome P4501A mRNA abundance in chicken embryo hepatocytes. Anal. Biochem. 360 (2), 294-302.
- ↑ Farmahin, R., Manning, G. E., Crump, D., Wu, D., Mundy, L. J., Jones, S. P., Hahn, M. E., Karchner, S. I., Giesy, J. P., Bursian, S. J., Zwiernik, M. J., Fredricks, T. B., and Kennedy, S. W. (2013). Amino acid sequence of the ligand-binding domain of the aryl hydrocarbon receptor 1 predicts sensitivity of wild birds to effects of dioxin-like compounds. Toxicol. Sci. 131 (1), 139-152.
- ↑ Farmahin, R., Wu, D., Crump, D., Hervé, J. C., Jones, S. P., Hahn, M. E., Karchner, S. I., Giesy, J. P., Bursian, S. J., Zwiernik, M. J., and Kennedy, S. W. (2012). Sequence and in vitro function of chicken, ring-necked pheasant, and Japanese quail AHR1 predict in vivo sensitivity to dioxins. Environ. Sci. Technol. 46 (5), 2967-2975.
- ↑ Garrison, P. M., Tullis, K., Aarts, J. M., Brouwer, A., Giesy, J. P., and Denison, M. S. (1996). Species-specific recombinant cell lines as bioassay systems for the detection of 2,3,7,8-tetrachlorodibenzo-p-dioxin-like chemicals. Fundam. Appl. Toxicol. 30 (2), 194-203.
- Prasch, A. L., Teraoka, H., Carney, S. A., Dong, W., Hiraga, T., Stegeman, J. J., Heideman, W., and Peterson, R. E. (2003). Aryl hydrocarbon receptor 2 mediates 2,3,7,8-tetrachlorodibenzo-p-dioxin developmental toxicity in zebrafish. Toxicol. Sci. 76(1), 138-150.
- European Union Reference Laboratory for Alternatives to Animal Testing (EURL-ECVAM), Multi‐study validation trial for cytochrome P450 induction providing a reliable human metabolically competent standard model or method using the human cryopreserved primary hepatocytes and the human cryopreserved HepaRG® cell line.Draft guideline, OECD.